Reaction: octanedioyl-CoA + H(+) + glycine = CoA + Suberylglycine
Mass and charge balanced.
Compounds:
- octanedioyl-CoA (MNXM1101921; chebi:76317), C29H43N7O19P3S, charge -5, SMILES CC(C)(COP(=O)([O-])OP(=O)([O-])OC[C@H]1O[C@@H](N2C=NC3=C2N=CN=C3N)[C@H](O)[C@@H]1OP(=O)([O-])[O-])[C@@H](O)C(=O)NCCC(=O)NCCSC(=O)CCCCCCC(=O)[O-]
- H(+) (MNXM1; mnx:PROTON), H, charge 1, SMILES [H+]
- glycine (MNXM29; chebi:57305), C2H5NO2, charge 0, SMILES [NH3+]CC(=O)[O-]
- CoA (MNXM727276; chebi:57287), C21H32N7O16P3S, charge -4, SMILES CC(C)(COP(=O)([O-])OP(=O)([O-])OC[C@H]1O[C@@H](N2C=NC3=C2N=CN=C3N)[C@H](O)[C@@H]1OP(=O)([O-])[O-])[C@@H](O)C(=O)NCCC(=O)NCCS
- Suberylglycine (MNXM82866; chebi:88811), C10H17NO5, charge 0, SMILES O=C(O)CCCCCCC(=O)NCC(=O)O

The same reaction in each source database:
- BiGG: Coenzyme A + H+ + Suberyl-Glycine = Glycine + Suberyl-CoA; octadioyl-CoA
- VMH: Glycine + suberylcoa => h + Coenzyme A + Suberyl-Glycine

Names: Formation of Suberyl-Glycine

Source identifiers: BiGG SUBGLYc, VMH SUBGLYc
MetaNetX MNXR162790
